Organism: Yersinia pestis bv. Antiqua (strain Angola)

Sub-pathway: O-succinyl-L-homoserine from L-homoserine
Step 1 of 1: Homoserine O-succinyltransferase, gene metAS (YpAngola_A0637), UniProt A9R941, EC 2.3.1.46
  L-homoserine + succinyl-CoA = O-succinyl-L-homoserine + CoA [RHEA:22008]
  Location: Cytoplasm
  Function: Transfers a succinyl group from succinyl-CoA to L-homoserine, forming succinyl-L-homoserine.
  Evidence for the pathway: by sequence model

Pathway: L-methionine biosynthesis via de novo pathway (amino-acid biosynthesis) in Yersinia pestis bv. Antiqua (strain Angola).
